Pathway figure: Mechanism of fucoidan action.Notes: Fucoidan inhibited HSCs activation that could secrete TGFB1, thus inhibiting the downstream TGFB1/Smads pathway
Paper: Protective effect of fucoidan from Fucus vesiculosus on liver fibrosis via the TGF-β1/Smad pathway-mediated inhibition of extracellular matrix and autophagy. Jingjing Li, et al. Drug Des Devel Ther. 2016;10:619-630. PMC4758785, Figure 5

Caption: Mechanism of fucoidan action.Notes: Fucoidan inhibited HSCs activation that could secrete TGF-β1, thus inhibiting the downstream TGF-β1/Smads pathway. Smad2/3 cannot be transferred from pulp to the nucleus to combine with specific DNA sequences to promote Beclin-1 transcription so that fucoidan hindered the formation of autophagosomes. The autophagy associated with cracked organelles was then activated to induce cell death.Abbreviations: HSCs, hepatic stellate cells; TGF-β1, transforming growth factor beta 1; DNA, deoxyribose nucleic acid; CCl4, carbon tetrachloride; BDL, bile duct ligation; MFBs, myofibroblasts; ECM, extracellular matrix; MMPs, matrix metalloproteinases; TIMPs, tissue inhibitor of matrix metalloproteinases; α-SMA, α-smooth muscle actin; SEC, sinusoidal endothelial cells. CRE, c-AMP response element.
